cholesterol biosynthesis II (via 24,25-dihydrolanosterol)

Organisms with evidence: Homo sapiens
Source: MetaCyc
The source copy stores no step order; order and directions below are inferred from shared metabolites.

Identifier: PWY66-3
Pathway class: Sterol Biosynthesis
Sub-pathways: epoxysqualene biosynthesis
Linked pathways: lanosterol -> cholesterol biosynthesis III (via desmosterol) -> cholesterol biosynthesis I; (2E,6E)-farnesyl diphosphate -> trans, trans-farnesyl diphosphate biosynthesis
Expected taxonomic range: Metazoa
References: PMID 1872829, 13965665, 9291139, 1577721, 11969204, 5073750, 3746668, 16735517, 3356951, 2799854, 2043135, 3409414, 8161528, 7626636, 1940622, 11519011

Summary:
The sequence of reactions in the cholesterol biosynthetic pathway may vary. This pathway shows one possible variant of cholesterol biosynthesis. This and other alternate routes exist because reduction of the carbon 24,25 double bond on the hydrocarbon side chain of the sterol ring structure by sterol Δ24-reductase can occur at multiple points in the pathway, giving rise to different intermediates. These intermediates, with or without a double bond in the hydrocarbon side chain, can serve as substrates for the other enzymes in the pathway. However, there is evidence that the preferred point of carbon 24,25 double bond reduction is directly after the isomerization of zymosterol [PMID 9291139], as shown in pathway cholesterol biosynthesis I. In [PMID 11519011] and reviewed in [PMID 11969204].

In the pathway shown here reduction of the carbon 24,25 double bond in the hydrocarbon side chain occurs at the point of lanosterol, producing 24,25-dihydrolanosterol. This compound is a substrate for the next enzyme in the pathway lanosterol 14 α-demethylase (cytochrome P450 51 protein) (reviewed in [PMID 11969204], in [PMID 1872829, 2799854, 3409414, 13965665]). Carbon monoxide has been shown to inhibit this enzyme, causing lanosterol and 24,25-dihydrolanosterol to accumulate [PMID 5073750, 9291139]. The antimycotic drugs ketoconazole and miconazole have also been shown to inhibit lanosterol 14 α-demethylase, resulting in an accumulation of 24,25-dihydrolanosterol [PMID 2043135, 9291139, 3356951]. Other azoles, oxygenated lanosterol derivatives, and their analogs, that inhibit this enzyme (as well as HMG-CoA reductase from the mevalonate pathway I) have been studied as possible cholesterol-lowering drugs [PMID 7626636, 3409414, 8161528, 1940622].

Steps:
1. 2 (2E,6E)-farnesyl diphosphate => presqualene diphosphate + diphosphate (EC 2.5.1.103; RXN-12263)
   enzyme: farnesyl-diphosphate:farnesyl-diphosphate farnesyltransferase [Panax ginseng], encoded by PSS (O48666)
   enzyme: farnesyl-diphosphate:farnesyl-diphosphate farnesyltransferase [Arabidopsis thaliana], encoded by SQS2 (At4g34650), SQS1 (At4g34640); located in endoplasmic reticulum
   enzyme: squalene synthase [Botryococcus braunii], encoded by SS (Q9SDW9)
   enzyme: presqualene diphosphate synthase [Rhodopseudomonas palustris BisB5], encoded by hpnD (Q133E1)
   enzyme: farnesyl-diphosphate:farnesyl-diphosphate farnesyltransferase [Saccharomyces cerevisiae], encoded by ERG9 (YHR190W)
   enzyme: presqualene diphosphate synthase [Botryococcus braunii], encoded by SSL-1 (G0Y286)
   enzyme: farnesyl-diphosphate:farnesyl-diphosphate farnesyltransferase [Homo sapiens], encoded by FDFT1 (P37268); inhibited by zaragozic acid C (competitive); located in endoplasmic reticulum
2. presqualene diphosphate + NAD(P)H + H+ => squalene + NAD(P)+ + diphosphate (EC 2.5.1.21; RXN66-281)
   enzyme: presqualene diphosphate:farnesyl-diphosphate farnesyltransferase [Arabidopsis thaliana], encoded by SQS1 (At4g34640), SQS2 (At4g34650); located in endoplasmic reticulum
   enzyme: presqualene diphosphate:farnesyl-diphosphate farnesyltransferase [Panax ginseng], encoded by PSS (O48666)
   enzyme: presqualene diphosphate:farnesyl-diphosphate farnesyltransferase [Saccharomyces cerevisiae], encoded by ERG9 (YHR190W)
   enzyme: presqualene diphosphate:farnesyl-diphosphate farnesyltransferase [Homo sapiens], encoded by FDFT1 (P37268); located in endoplasmic reticulum
3. squalene + oxygen + a reduced [NADPH-hemoprotein reductase] => (3S)-2,3-epoxy-2,3-dihydrosqualene + H2O + an oxidized [NADPH-hemoprotein reductase] (EC 1.14.14.17; SQUALENE-MONOOXYGENASE-RXN)
   enzyme: squalene,NADPH:oxygen oxidoreductase (2,3-epoxidizing) [Homo sapiens], encoded by SQLE (Q14534); cofactors: FAD; inhibited by tellurite (noncompetitive), selenite (noncompetitive); located in endoplasmic reticulum
   enzyme: squalene epoxidase [Panax notoginseng], encoded by SE (Q1PID4)
   enzyme: squalene monooxygenase [Methylococcus capsulatus], encoded by MCA2872 (Q603D5)
   enzyme: squalene,NADPH:oxygen oxidoreductase (2,3-epoxidizing) [Saccharomyces cerevisiae], encoded by ERG1 (YGR175C); cofactors: FAD, NADPH; inhibited by terbinafine
   enzyme: squalene monooxygenase [Arabidopsis thaliana], encoded by SQE1 (At1g58440)
   enzyme: squalene,hydrogen-donor:oxygen oxidoreductase (2,3-epoxidizing) [Saccharomyces cerevisiae], encoded by ERG1 (YGR175C); cofactors: FAD, NADPH; inhibited by terbinafine
4. (3S)-2,3-epoxy-2,3-dihydrosqualene => lanosterol (EC 5.4.99.7; LANOSTEROL-SYNTHASE-RXN)
   enzyme: lanosterol synthase [Methylococcus capsulatus], encoded by osc (Q603D4)
   enzyme: lanosterol synthase [Homo sapiens], encoded by LSS (P48449); inhibited by Ro 48-8701; located in endoplasmic reticulum
   enzyme: 2,3-oxidosqualene-lanosterol cyclase [Saccharomyces cerevisiae], encoded by ERG7 (YHR072W)
5. lanosterol + NADPH + H+ => 24,25-dihydrolanosterol + NADP+ (EC 1.3.1.72; RXN66-10)
   enzyme: 24,25-dihydrolanosterol:NADP+ Δ24-oxidoreductase, gene not recorded (protein 24-dehydrocholesterol reductase precursor)
   enzyme: 24,25-dihydrolanosterol:NADP+ delta24-oxidoreductase [Homo sapiens], encoded by DHCR24
6. 24,25-dihydrolanosterol + 3 oxygen + 3 reduced [NADPH-hemoprotein reductase] => 4,4-dimethyl-5-α-cholesta-8,14-dien-3-β-ol + formate + 4 H2O + 3 oxidized [NADPH-hemoprotein reductase] + H+ (EC 1.14.14.154; RXN-13707)
   enzyme: 24,25-dihydrolanosterol 14α-demethylase [Homo sapiens], encoded by CYP51A1 (Q16850); located in endoplasmic reticulum
7. H+ + 4,4-dimethyl-5-α-cholesta-8,14-dien-3-β-ol + NADPH => 4,4-dimethyl-5α-cholesta-8-en-3β-ol + NADP+ (EC 1.3.1.70; RXN66-14)
   enzyme: 4,4-dimethyl-5α-cholesta-8-en-3-β-ol:NADP+Δ14-oxidoreductase [Homo sapiens], encoded by LBR (Q14739); located in nuclear inner membrane
8. 4,4-dimethyl-5α-cholesta-8-en-3β-ol + 3 oxygen + 6 ferrocytochrome b5 + 5 H+ => 4α-carboxy-4β-methyl-5α-cholesta-8-en-3β-ol + 6 ferricytochrome b5 + 4 H2O (EC 1.14.18.9; RXN-13711)
   enzyme: 4,4-dimethyl-5α-cholest-8-en-3-β-ol C4α-methyl monooxygenase [Homo sapiens], encoded by MSMO1 (Q15800); located in endoplasmic reticulum membrane, plasma membrane (sensu Animalia)
9. 4α-carboxy-4β-methyl-5α-cholesta-8-en-3β-ol + NAD(P)+ => 4α-methyl-5α-cholesta-8-en-3-one + NAD(P)H + CO2 (EC 1.1.1.170; RXN66-18)
   enzyme: 4α-carboxy-4β-methyl-5α-cholesta-8-en-3β-ol:NAD(P)+ 3-oxidoreductase (decarboxylating) [Homo sapiens], encoded by NSDHL (Q15738)
10. 4α-methyl-5α-cholesta-8-en-3-one + NADPH + H+ => 4α-methyl-5α-cholesta-8-en-3-ol + NADP+ (EC 1.1.1.270; RXN66-19)
   enzyme: 4α-methyl-5α-cholesta-8-en-3-one reductase [Homo sapiens], encoded by HSD17B7 (UNQ2563/PRO6243); located in endoplasmic reticulum membrane
   enzyme: 4α-methyl-5α-cholesta-8-en-3-one 3-reductase [Methylococcus capsulatus], encoded by sdmB (MCA1017)
11. 4α-methyl-5α-cholesta-8-en-3-ol + 3 oxygen + 6 ferrocytochrome b5 + 5 H+ => 4α-carboxy-5α-cholesta-8-en-3β-ol + 6 ferricytochrome b5 + 4 H2O (EC 1.14.18.9; RXN-13710)
   enzyme: 4α-methyl-cholesta-8-enol C4-methyl monooxygenase [Homo sapiens], encoded by MSMO1 (Q15800); located in endoplasmic reticulum membrane, plasma membrane (sensu Animalia)
12. 4α-carboxy-5α-cholesta-8-en-3β-ol + NAD(P)+ => 5α-cholesta-8-en-3-one + CO2 + NAD(P)H (EC 1.1.1.170; RXN66-23)
   enzyme: 4α-carboxy-5α-cholesta-8-en-3β-ol:NAD(P)+ 3-dehydrogenase (decarboxylating) [Homo sapiens], encoded by NSDHL (Q15738)
13. H+ + 5α-cholesta-8-en-3-one + NADPH => zymostenol + NADP+ (EC 1.1.1.270; RXN66-24)
   enzyme: 5α-cholesta-8-en-3-one reductase [Homo sapiens], encoded by HSD17B7 (UNQ2563/PRO6243); located in endoplasmic reticulum membrane
14. zymostenol <=> lathosterol (EC 5.3.3.5; RXN66-25)
   enzyme: Δ7-cholestenol Δ7-Δ8-isomerase [Homo sapiens], encoded by EBP (Q15125)
15. lathosterol + 2 ferrocytochrome b5 + oxygen + 2 H+ => 7-dehydrocholesterol + 2 ferricytochrome b5 + 2 H2O (EC 1.14.19.20; 1.14.21.6-RXN)
   enzyme: 5α-cholest-7-en-3β-ol,NAD(P)H:oxygen 5-oxidoreductase [Homo sapiens], encoded by SC5DL (O75845); located in endoplasmic reticulum membrane
   enzyme: lathosterol 5(6)-desaturase [Solanum lycopersicum], encoded by C5-SD2 (K4BBC6); located in endoplasmic reticulum membrane
16. 7-dehydrocholesterol + NADPH + H+ => cholesterol + NADP+ (EC 1.3.1.21; RXN66-323)
   enzyme: cholesterol:NADP+ Δ7 -oxidoreductase [Homo sapiens], encoded by DHCR7 (Q9UBM7); inhibited by BM15766, triparanol, trans-1, 4-bis(2-chlorobenzylaminomethyl)cyclohexane dihydrochloride; located in endoplasmic reticulum membrane
   enzyme: 7-dehydrocholesterol reductase [Solanum lycopersicum], encoded by 7-DR2 (K4C9C7); located in endoplasmic reticulum membrane
   enzyme: 7-dehydrocholesterol reductase, gene not recorded (protein Δ5,7-sterol-Δ7 reductase 2)
   enzyme: 7-dehydrocholesterol reductase [Nicotiana benthamiana], encoded by 7-DR2

Genes (28): PSS, SQS2, SS, hpnD, ERG9, SSL-1, FDFT1, SQS1, SQLE, SE, MCA2872, ERG1, SQE1, osc, LSS, ERG7, DHCR24, CYP51A1, LBR, MSMO1, NSDHL, HSD17B7, sdmB, EBP, SC5DL, C5-SD2, DHCR7, 7-DR2
